UDP-alpha-D-galacturonate(in) + UMP(out) = UDP-alpha-D-galacturonate(out) + UMP(in)
Rhea reaction RHEA:74827

Left side:
- UDP-alpha-D-galacturonate [UDP-α-D-galacturonate(3−)] (inside): CHEBI:57635; formula C15H19N2O18P2, charge -3; SMILES O=C([O-])[C@H]1O[C@H](OP(=O)([O-])OP(=O)([O-])OC[C@H]2O[C@@H](n3ccc(=O)[nH]c3=O)[C@H](O)[C@@H]2O)[C@H](O)[C@@H](O)[C@H]1O
- UMP [uridine 5'-monophosphate(2−)] (outside): CHEBI:57865; formula C9H11N2O9P, charge -2; SMILES O=c1ccn([C@@H]2O[C@H](COP(=O)([O-])[O-])[C@@H](O)[C@H]2O)c(=O)[nH]1
Right side:
- UDP-alpha-D-galacturonate [UDP-α-D-galacturonate(3−)] (outside): CHEBI:57635; formula C15H19N2O18P2, charge -3; SMILES O=C([O-])[C@H]1O[C@H](OP(=O)([O-])OP(=O)([O-])OC[C@H]2O[C@@H](n3ccc(=O)[nH]c3=O)[C@H](O)[C@@H]2O)[C@H](O)[C@@H](O)[C@H]1O
- UMP [uridine 5'-monophosphate(2−)] (inside): CHEBI:57865; formula C9H11N2O9P, charge -2; SMILES O=c1ccn([C@@H]2O[C@H](COP(=O)([O-])[O-])[C@@H](O)[C@H]2O)c(=O)[nH]1
Reaction SMILES (left to right): O=C1C=CN([C@@H]2O[C@H](COP(=O)([O-])OP(=O)([O-])O[C@H]3O[C@H](C(=O)[O-])[C@H](O)[C@H](O)[C@H]3O)[C@@H](O)[C@H]2O)C(=O)N1.O=C1C=CN([C@@H]2O[C@H](COP(=O)([O-])[O-])[C@@H](O)[C@H]2O)C(=O)N1>>O=C1C=CN([C@@H]2O[C@H](COP(=O)([O-])OP(=O)([O-])O[C@H]3O[C@H](C(=O)[O-])[C@H](O)[C@H](O)[C@H]3O)[C@@H](O)[C@H]2O)C(=O)N1.O=C1C=CN([C@@H]2O[C@H](COP(=O)([O-])[O-])[C@@H](O)[C@H]2O)C(=O)N1
Status: approved, transport across a membrane, chemically balanced.

Literature: PMID:31423530
